has3 (ZFIN:ZDB-GENE-021118-1)
Organism: Danio rerio
Type: Gene Ontology causal activity model

Annotated activities:
- has3 has hyaluronan synthase activity [sequence similarity: PMID 14729574]
- has3 acts causally upstream of or within hyaluronan biosynthetic process [sequence similarity: PMID 14729574]
Other statements:
- has3 (located in membrane) [author statement without traceable support: PMID 14729574]